Regulated operon: ybdK
Organism: Bacillus subtilis 168
Source: DBTBS 4.1

Genes
Genes Synonyms Direction Genome position Function COG ID
ybdK
+ 221950..222912 COG0642T

Operon evidence: ND
Reference:

Promoters

Binding factor Regulation Location Absolute position Binding seq.(cis-element) Experimental evidence
ComK Positive ND 221720..221737 AAAATTTTCTTTTATTTA Ogura M, et al. (2002): AR RG HM DB
ComK Positive ND 221758..221776 CCTGACAAAGGAACATTTC Ogura M, et al. (2002): AR RG HM DB

Terminator

No Data
